A KEGG ortholog group

Reactions catalysed:
  dATP + Thioredoxin disulfide + H2O <=> ATP + Thioredoxin (R02014)
  dGTP + Thioredoxin disulfide + H2O <=> GTP + Thioredoxin (R02020)
  dCTP + Thioredoxin disulfide + H2O <=> CTP + Thioredoxin (R02022)
  dUTP + Thioredoxin disulfide + H2O <=> UTP + Thioredoxin (R02023)
  Deoxynucleoside triphosphate + Thioredoxin disulfide + H2O <=> Ribonucleoside triphosphate + Thioredoxin (R04315)

Pathways:
  Purine metabolism (map00230)
  Pyrimidine metabolism (map00240)
  Metabolic pathways (map01100)
  Nucleotide metabolism (map01232)

Functional classification:
  Enzymes > 1. Oxidoreductases > 1.17  Acting on CH or CH2 groups > 1.17.4  With a disulfide as acceptor > 1.17.4.2  this ortholog

This ortholog is ribonucleoside-triphosphate reductase (thioredoxin).
KEGG ortholog K00527
Symbol: rtpR
EC: 1.17.4.2

Cross-references:
  GO: 0008998

References:
  Booker S and Stubbe J. Cloning, sequencing, and expression of the adenosylcobalamin-dependent ribonucleotide reductase from Lactobacillus leichmannii. Proc Natl Acad Sci U S A 90:8352-6 (1993) PMID:8397403
